Automatic matches of the figure's words to Homo sapiens gene names (unchecked): EGFR, PDGFRA, NF1, CDKN2A, PTEN, MDM2, CDK4, CDK6, MTOR

Caption: Clinically relevant dysregulated pathways in GBM. EGFR, PDGFRA and MET are some of the most common RTK receptors mutated and/or amplified in GBM. These mutations and/or amplifications alter downstream signaling pathways responsible for tumor growth and survival. GBMs with these receptor modifications can activate the RAS signaling pathway, promoting cell proliferation and survival while retaining mutations in the inhibitory protein of RAS, NF1. PI3K signaling is also upregulated by these receptor alterations, while also harboring alterations in the signaling pathway itself. In its wild-type form, PTEN inhibits conversion of PIP2 to PIP3. When mutated, it activates a downstream cascade of signaling pathways. Increase in Akt activity inhibits FOXO, assisting in uncontrolled cell proliferation. While Mouse Double Minute 2 (MDM2) has an increase in activity due to the increase in Akt activity, MDM2 is also amplified in ~14% of GBMs. MDM2 is typically inhibited by CDKN2A in response to activated oncogenic genes/signals, but CDKN2A is mutated in ~50% of GBMs. MDM2 inhibits p53 while the p53 gene itself is identified to have mutations in ~28% of GBMs. The inhibition of p53 due to mutations and/or increased activity of MDM2 prevents p53 from sending cells into apoptosis, leading to tumor growth and survival. The protein mTOR is also activated by Akt which promotes the cell cycle, leading to phosphorylation of Rb, which allows activation of E2F, thus promoting cell proliferation. The Rb signaling pathway is also known to be altered in almost 80% of GBMs. The image was created using BioRender.com. GBM, glioblastoma; RTK, receptor tyrosine kinase; NF1, neurofibromin 1; PTEN, phosphatase and tensin homolog; Rb, retinoblastoma
Paper: Targeting drug resistance in glioblastoma (Review). Jonathan H. Sherman, et al. Int J Oncol. 2024 Aug;65(2). PMC11251740, F1
Pathway figure: Clinically relevant dysregulated pathways in GBM
